Inflammasome-independent NLRP3 function enforces ATM activity in response to genotoxic stress.
Source: Biofactoid, through Pathway Commons. Organism: Homo sapiens.
Pathway Commons derived these pairs by rule from the database's reactions. Any PMIDs belong to those reactions, and may not test the pair.

Relations between its molecules:
- ATM changes the state of CHEK2 [PMID 9836640, 10097108, 10435585, 10744722, 10973490, 11025670 and 207 more]; H2AX [PMID 9488723, 10477747, 10734083, 10959836, 11571274, 11934988 and 260 more]; TP53 [PMID 1406679, 8327466, 9363941, 9372954, 9733514, 9733515 and 476 more].
- ATM controls phosphorylation of CHEK2 [PMID 9836640, 10097108, 10435585, 10744722, 10973490, 11025670 and 203 more]; H2AX [PMID 9488723, 10477747, 10734083, 11571274, 12519769, 12607005 and 249 more]; KIFAP3; TP53 [PMID 1406679, 8327466, 9363941, 9372954, 9733514, 9733515 and 475 more].
- Each of CSE1L, IPO5 interacts with NLRP3.

Genes (8): ATM, CHEK2, CSE1L, H2AX, IPO5, KIFAP3, NLRP3, TP53